# yesS regulon

Organism: Bacillus subtilis subsp. subtilis str. 168
Source: Abasy Atlas

Activated targets (12):
- yesO (BSU06970), ABC transporter substrate-binding protein: weak evidence
- rhgT (BSU07020), rhamnogalacturonan acetylesterase RhgT: weak evidence
- yesZ (BSU07080), beta-galactosidase YesZ: weak evidence
- yesY (BSU07070), rhamnogalacturonan acetylesterase YesY: weak evidence
- yesX (BSU07060), rhamnogalacturonan exolyase YesX: weak evidence
- yesW (BSU07050), rhamnogalacturonan endolyase YesW: weak evidence
- yesV (BSU07040), hypothetical protein: weak evidence
- yesU (BSU07030), hypothetical protein: weak evidence
- yesS (BSU07010), AraC family transcriptional regulator: weak evidence
- yesR (BSU07000), rhamnogalacturonyl hydrolase: weak evidence
- yesQ (BSU06990), ABC transporter permease: weak evidence
- yesP (BSU06980), ABC transporter permease: weak evidence

Regulator gene: BSU07010, transcriptional regulator (AraC/XylS family)
